# Potassium channel subfamily U member 1 (gene KCNU1, UniProt C6KH61, BMDBP02626)

Organism: Bos taurus
Type: enzyme
General function: Replication, recombination and repair

## Associated metabolites
Potassium